MNXR163339: L-Arginine, NADPH:Oxygen Oxidoreductase (Nitric-Oxide-Forming)

Reaction: nitric oxide + 2 NADP(+) + L-citrulline + 2 H2O = 2 O2 + 2 NADPH + L-arginine
Not balanced or not checked.
Compounds:
- nitric oxide (MNXM1107902; chebi:16480), NO, charge 0, SMILES [N]=O
- NADP(+) (MNXM5; chebi:58349), C21H25N7O17P3, charge -3, SMILES NC(=O)C1=CC=C[N+]([C@@H]2O[C@H](COP(=O)([O-])OP(=O)([O-])OC[C@H]3O[C@@H](N4C=NC5=C4N=CN=C5N)[C@H](OP(=O)([O-])[O-])[C@@H]3O)[C@@H](O)[C@H]2O)=C1
- L-citrulline (MNXM732471; chebi:57743), C6H13N3O3, charge 0, SMILES NC(=O)NCCC[C@H]([NH3+])C(=O)[O-]
- H2O (WATER; mnx:WATER), H2O, charge 0, SMILES [H]O[H]
- O2 (MNXM735438; chebi:15379), O2, charge 0, SMILES O=O
- NADPH (MNXM738702; chebi:57783), C21H26N7O17P3, charge -4, SMILES NC(=O)C1=CN([C@@H]2O[C@H](COP(=O)([O-])OP(=O)([O-])OC[C@H]3O[C@@H](N4C=NC5=C4N=CN=C5N)[C@H](OP(=O)([O-])[O-])[C@@H]3O)[C@@H](O)[C@H]2O)C=CC1
- L-arginine (MNXM739527; chebi:32682), C6H15N4O2, charge 1, SMILES NC(=[NH2+])NCCC[C@H]([NH3+])C(=O)[O-]

The same reaction in each source database:
- BiGG r0145 (L-Arginine, NADPH:Oxygen Oxidoreductase (Nitric-Oxide-Forming)): L-Citrulline + 2 H2O H2O + 2 Nicotinamide adenine dinucleotide phosphate + Nitric oxide = L-Arginine + 2 Nicotinamide adenine dinucleotide phosphate - reduced + 2 O2 O2
